KDM5A: pathway-derived functional interactions
Reactome functional interaction network. Organism: Homo sapiens.

- KDM5A acts on [catalysis] H3-3A, H3C1, H3C15.
- KDM5A is acted on by [expression control] GABPA.